Microglial metabolic programming and immune functions in AD
Mitochondrial Regulation of Microglial Immunometabolism in Alzheimer’s Disease. Lauren H. Fairley, et al. Front Immunol. 2021;12:624538. PMC7947196, F1

Microglial metabolic programming and immune functions in AD. Alzheimer’s pathogenic stimuli Aβ and tau induce microglial metabolic alterations. Metabolic alterations are mediated by the mTOR-HIF1a pathway and characterized by decreased OXPHOS, increased glycolysis, impaired ATP production, a “broken” TCA cycle, increased ROS, and lipid droplet accumulation. These alterations in turn effect microglial immune functions including phagocytosis, chemotaxis, cytokine production, membrane biogenesis, and antigen presentation. GLUTs, glucose transporters; PPP, pentose phosphate pathway; TCA, tricarboxylic acid; ROS, reactive oxygen species; OXPHOS, oxidative phosphorylation; TNF-α, tumor necrosis factor- α; IL-6, interleukin-6; IL-1β, interleukin-1β; HIF-1α, hypoxia inducible factor-1α; mTOR, mammalian target of rapamycin.

Text mining of the figure suggests these Homo sapiens genes: MTOR, HIF1A, IL1B
